MNXR187318: reaction in the MetaNetX namespace

Reaction: a [PchE non-ribosomal peptide synthase] (MNXM12589) + 2-hydroxybenzoyl-5'-AMP (MNXM7760) = AMP (MNXM728294)
Not balanced or not checked.
Compounds:
- a [PchE non-ribosomal peptide synthase] (MNXM12589; metacycM:PchE), C14H25N3O8PS*2, charge -1, SMILES [*]N[C@@H](COP(=O)([O-])OCC(C)(C)[C@@H](O)C(=O)NCCC(=O)NCCS)C([*])=O
- 2-hydroxybenzoyl-5'-AMP (MNXM7760; chebi:86458), C17H17N5O9P, charge -1, SMILES NC1=NC=NC2=C1N=CN2[C@@H]1O[C@H](COP(=O)([O-])OC(=O)C2=C(O)C=CC=C2)[C@@H](O)[C@H]1O
- AMP (MNXM728294; chebi:456215), C10H12N5O7P, charge -2, SMILES NC1=NC=NC2=C1N=CN2[C@@H]1O[C@H](COP(=O)([O-])[O-])[C@@H](O)[C@H]1O

The same reaction in each source database:
- ModelSEED rxn47190: salicylate-adenylate + PchE = AMP + H+
